U2af2: innate immunity interactions
Curated in InnateDB. Organism: Mus musculus.

Eed interacts with U2af2 (physical association). coimmunoprecipitation, stem cell, embryo, PMID 24457600; affinity chromatography technology, PMID 24457600